Bicarbonates
Sus scrofa, Comparative Toxicogenomics Database, MeSH D001639

Effects on cell and tissue processes:
- Bicarbonates deficiency inhibits the reaction [PRL protein results in increased transepithelial transport], in Endometrium, Epithelial Cells, Cells, Cultured (PMID 18492821)
- Bicarbonates deficiency inhibits the reaction [[PRL protein results in increased transepithelial transport] which results in increased transport of Anions], in Endometrium, Epithelial Cells, Cells, Cultured (PMID 18492821)
